iECS88_1305: siderophore biosynthesis
Organism: Escherichia coli S88
1 reaction and 1 gene.

- Isochorismate → Pyruvate + Salicylate in the cytosol. Salicylate synthase (EC 4.2.99.21), encoded by irp [ECS88_2032].